MNXR203634: reaction in the MetaNetX namespace

Reaction: reduced [NADPH--hemoprotein reductase] (MNXM1090405) + 2alpha,19beta-dihydroxyisomotiol (MNXM1412224) + O2 (MNXM735438) = oxidized [NADPH--hemoprotein reductase] (MNXM1090406) + 2alpha-hydroxyismotiol-19-one (MNXM1412225) + 2 H2O (WATER)
Not balanced or not checked.
Compounds:
- reduced [NADPH--hemoprotein reductase] (MNXM1090405; rheaG:11964)
- 2alpha,19beta-dihydroxyisomotiol (MNXM1412224; chebi:232482), C30H50O3, charge 0, SMILES CC(C)[C@H]1C[C@H](O)[C@@H]2[C@]1(C)CC[C@]1(C)C3=C(CC[C@@]21C)[C@@]1(C)C[C@@H](O)[C@H](O)C(C)(C)[C@@H]1CC3
- O2 (MNXM735438; chebi:15379), O2, charge 0, SMILES O=O
- oxidized [NADPH--hemoprotein reductase] (MNXM1090406; rheaG:11965)
- 2alpha-hydroxyismotiol-19-one (MNXM1412225; chebi:232483), C30H48O3, charge 0, SMILES CC(C)[C@H]1CC(=O)[C@@H]2[C@]1(C)CC[C@]1(C)C3=C(CC[C@@]21C)[C@@]1(C)C[C@@H](O)[C@H](O)C(C)(C)[C@@H]1CC3
- H2O (WATER; mnx:WATER), H2O, charge 0, SMILES [H]O[H]

The same reaction in each source database:
- Rhea 82767: 2alpha,19beta-dihydroxyisomotiol + reduced [NADPH--hemoprotein reductase] + O2 = 2alpha-hydroxyismotiol-19-one + oxidized [NADPH--hemoprotein reductase] + 2 H2O + H(+)
